Organism: Homo sapiens

Regulation collected from pathway and interaction resources:
1. CRIPTO (Protein Cripto) activates [this gene product] [SIGNOR, Wang; PMID 19874624]
2. Signalling regulators without a cited paper, each inhibits [this gene product]: FRZB, FSTL1, SFRP1 [KEGG]; INHBA, LEFTY1 [CellChatDB-cofactors, KEGG, Wang]; INHBB, INHBC, INHBE, LEFTY2 [CellChatDB-cofactors, Wang]
3. Signalling regulators without a cited paper, each activates [this gene product]: FST [CellChatDB-cofactors]
4. NANOG (Homeobox protein NANOG) induces transcription of [this gene product] [TRRUST, DoRothEA confidence D; PMID 23474366]
5. SMAD2 (SMAD family member 2) induces transcription of [this gene product] [ExTRI, NTNU.Curated; PMID 15459100]
6. hsa-miR-378;hsa-miR-378* targets the mRNA of [this gene product] [miRTarBase; PMID 22454525]

Intercellular roles and location: ecm, extracellular, intracellular, ligand, secreted
SignaLink pathways: TGF

Target: NODAL
Identifier: Q96S42
Protein name: Nodal homolog